Pathway figure: Summary figure describing key findings in bacterial colonized melanoma models
Paper: Bacterial colonized melanoma skin models allow to study host–microbe interactions in situ. Aline Rosin, et al. Front Microbiol. 2026 Feb 24;17(NA). PMC12973510, F7

Caption: Summary figure describing key findings in bacterial colonized melanoma models. Colonization induced a cadherin-switch characterized by downregulation of Cadherin-1 and upregulation of Cadherin-2. Moreover, the tumor suppressor signaling pathway PTEN was attenuated, while tumor-promoting pathways, such as MAPK and PI3K were upregulated. The secretion of angiogenetic cytokines GM-CSF and VEGF, as well as tumorigenic interleukins IL-6 and IL-8, along with the melanoma marker MIA, were enhanced. Overall, colonized melanoma models indicate an acceleration in melanoma progression
